Glycodeoxycholic Acid (part 4 of 10)
Homo sapiens, Comparative Toxicogenomics Database, MeSH D006002

- [Glycochenodeoxycholic Acid co-treated with Deoxycholic Acid co-treated with Chenodeoxycholic Acid co-treated with Glycodeoxycholic Acid co-treated with Glycocholic Acid co-treated with Atazanavir Sulfate] results in decreased expression of CYP3A5 mRNA (PMID 33819548)
- [Glycochenodeoxycholic Acid co-treated with Deoxycholic Acid co-treated with Chenodeoxycholic Acid co-treated with Glycodeoxycholic Acid co-treated with Glycocholic Acid co-treated with Cyclosporine] results in decreased expression of CYP3A5 mRNA (PMID 33819548)
- [Glycochenodeoxycholic Acid co-treated with Deoxycholic Acid co-treated with Chenodeoxycholic Acid co-treated with Glycodeoxycholic Acid co-treated with Glycocholic Acid co-treated with Tartrazine] results in decreased expression of CYP3A5 mRNA (PMID 33819548)
- [Glycochenodeoxycholic Acid co-treated with Deoxycholic Acid co-treated with Chenodeoxycholic Acid co-treated with Glycodeoxycholic Acid co-treated with Glycocholic Acid] results in decreased expression of CYP3A5 mRNA (PMID 33819548)
- [Tartrazine co-treated with Glycochenodeoxycholic Acid co-treated with Deoxycholic Acid co-treated with Chenodeoxycholic Acid co-treated with Glycodeoxycholic Acid co-treated with Glycocholic Acid] results in decreased expression of CYP4A11 mRNA (PMID 34589561)
- [6-hydroxy-5-((p- sulfophenyl)azo)-2-naphthalenesulfonic acid disodium salt co-treated with Glycochenodeoxycholic Acid co-treated with Deoxycholic Acid co-treated with Chenodeoxycholic Acid co-treated with Glycodeoxycholic Acid co-treated with Glycocholic Acid] results in decreased expression of CYP7A1 mRNA (PMID 34589561)
- [Acetaminophen co-treated with Glycochenodeoxycholic Acid co-treated with Deoxycholic Acid co-treated with Chenodeoxycholic Acid co-treated with Glycodeoxycholic Acid co-treated with Glycocholic Acid] results in decreased expression of CYP7A1 mRNA (PMID 34589561)
- [Atazanavir Sulfate co-treated with Glycochenodeoxycholic Acid co-treated with Deoxycholic Acid co-treated with Chenodeoxycholic Acid co-treated with Glycodeoxycholic Acid co-treated with Glycocholic Acid] results in decreased expression of CYP7A1 mRNA (PMID 32152650)
- [Cyclosporine co-treated with Glycochenodeoxycholic Acid co-treated with Deoxycholic Acid co-treated with Chenodeoxycholic Acid co-treated with Glycodeoxycholic Acid co-treated with Glycocholic Acid] results in decreased expression of CYP7A1 mRNA (PMID 32152650)
- [Glycochenodeoxycholic Acid co-treated with Chenodeoxycholic Acid co-treated with Deoxycholic Acid co-treated with Glycodeoxycholic Acid co-treated with Glycocholic Acid] results in decreased expression of CYP7A1 mRNA (PMID 32152650)
- [Glycochenodeoxycholic Acid co-treated with Deoxycholic Acid co-treated with Chenodeoxycholic Acid co-treated with Glycodeoxycholic Acid co-treated with Glycocholic Acid co-treated with 6-hydroxy-5-((p- sulfophenyl)azo)-2-naphthalenesulfonic acid disodium salt] results in decreased expression of CYP7A1 mRNA (PMID 33819548)
- [Glycochenodeoxycholic Acid co-treated with Deoxycholic Acid co-treated with Chenodeoxycholic Acid co-treated with Glycodeoxycholic Acid co-treated with Glycocholic Acid co-treated with Acetaminophen] results in decreased expression of CYP7A1 mRNA (PMID 33819548)
- [Glycochenodeoxycholic Acid co-treated with Deoxycholic Acid co-treated with Chenodeoxycholic Acid co-treated with Glycodeoxycholic Acid co-treated with Glycocholic Acid co-treated with Tartrazine] results in decreased expression of CYP7A1 mRNA (PMID 33819548)
- [Glycochenodeoxycholic Acid co-treated with Deoxycholic Acid co-treated with Chenodeoxycholic Acid co-treated with Glycodeoxycholic Acid co-treated with Glycocholic Acid co-treated with Triclosan] results in decreased expression of CYP7A1 mRNA (PMID 33819548)
- [Glycochenodeoxycholic Acid co-treated with Deoxycholic Acid co-treated with Chenodeoxycholic Acid co-treated with Glycodeoxycholic Acid co-treated with Glycocholic Acid] results in decreased expression of CYP7A1 mRNA (PMID 33819548, 34589561)
- [nefazodone co-treated with Glycochenodeoxycholic Acid co-treated with Deoxycholic Acid co-treated with Chenodeoxycholic Acid co-treated with Glycodeoxycholic Acid co-treated with Glycocholic Acid] results in decreased expression of CYP7A1 mRNA (PMID 32152650)
- [Tartrazine co-treated with Glycochenodeoxycholic Acid co-treated with Deoxycholic Acid co-treated with Chenodeoxycholic Acid co-treated with Glycodeoxycholic Acid co-treated with Glycocholic Acid] results in decreased expression of CYP7A1 mRNA (PMID 34589561)
- [Triclosan co-treated with Glycochenodeoxycholic Acid co-treated with Deoxycholic Acid co-treated with Chenodeoxycholic Acid co-treated with Glycodeoxycholic Acid co-treated with Glycocholic Acid] results in decreased expression of CYP7A1 mRNA (PMID 34589561)
- [Glycochenodeoxycholic Acid co-treated with Deoxycholic Acid co-treated with Chenodeoxycholic Acid co-treated with Glycodeoxycholic Acid co-treated with Glycocholic Acid co-treated with 6-hydroxy-5-((p- sulfophenyl)azo)-2-naphthalenesulfonic acid disodium salt] results in decreased expression of CYP7B1 mRNA (PMID 33819548)
- [Glycochenodeoxycholic Acid co-treated with Deoxycholic Acid co-treated with Chenodeoxycholic Acid co-treated with Glycodeoxycholic Acid co-treated with Glycocholic Acid co-treated with Acetaminophen] results in decreased expression of CYP7B1 mRNA (PMID 33819548)
- [Glycochenodeoxycholic Acid co-treated with Deoxycholic Acid co-treated with Chenodeoxycholic Acid co-treated with Glycodeoxycholic Acid co-treated with Glycocholic Acid co-treated with Atazanavir Sulfate] results in decreased expression of CYP7B1 mRNA (PMID 33819548)
- [Glycochenodeoxycholic Acid co-treated with Deoxycholic Acid co-treated with Chenodeoxycholic Acid co-treated with Glycodeoxycholic Acid co-treated with Glycocholic Acid co-treated with Cyclosporine] results in decreased expression of CYP7B1 mRNA (PMID 33819548)
- [Glycochenodeoxycholic Acid co-treated with Deoxycholic Acid co-treated with Chenodeoxycholic Acid co-treated with Glycodeoxycholic Acid co-treated with Glycocholic Acid co-treated with nefazodone] results in decreased expression of CYP7B1 mRNA (PMID 33819548)
- [Glycochenodeoxycholic Acid co-treated with Deoxycholic Acid co-treated with Chenodeoxycholic Acid co-treated with Glycodeoxycholic Acid co-treated with Glycocholic Acid co-treated with Tartrazine] results in decreased expression of CYP7B1 mRNA (PMID 33819548)
- [Glycochenodeoxycholic Acid co-treated with Deoxycholic Acid co-treated with Chenodeoxycholic Acid co-treated with Glycodeoxycholic Acid co-treated with Glycocholic Acid co-treated with 6-hydroxy-5-((p- sulfophenyl)azo)-2-naphthalenesulfonic acid disodium salt] results in decreased expression of CYP8B1 mRNA (PMID 33819548)
- [Glycochenodeoxycholic Acid co-treated with Deoxycholic Acid co-treated with Chenodeoxycholic Acid co-treated with Glycodeoxycholic Acid co-treated with Glycocholic Acid co-treated with Acetaminophen] results in decreased expression of CYP8B1 mRNA (PMID 33819548)
- [Glycochenodeoxycholic Acid co-treated with Deoxycholic Acid co-treated with Chenodeoxycholic Acid co-treated with Glycodeoxycholic Acid co-treated with Glycocholic Acid co-treated with Atazanavir Sulfate] results in decreased expression of CYP8B1 mRNA (PMID 33819548)
- [Glycochenodeoxycholic Acid co-treated with Deoxycholic Acid co-treated with Chenodeoxycholic Acid co-treated with Glycodeoxycholic Acid co-treated with Glycocholic Acid co-treated with Cyclosporine] results in decreased expression of CYP8B1 mRNA (PMID 33819548)
- [Glycochenodeoxycholic Acid co-treated with Deoxycholic Acid co-treated with Chenodeoxycholic Acid co-treated with Glycodeoxycholic Acid co-treated with Glycocholic Acid co-treated with nefazodone] results in decreased expression of CYP8B1 mRNA (PMID 33819548)
- [Glycochenodeoxycholic Acid co-treated with Deoxycholic Acid co-treated with Chenodeoxycholic Acid co-treated with Glycodeoxycholic Acid co-treated with Glycocholic Acid co-treated with Tartrazine] results in decreased expression of CYP8B1 mRNA (PMID 33819548)
- [Glycochenodeoxycholic Acid co-treated with Deoxycholic Acid co-treated with Chenodeoxycholic Acid co-treated with Glycodeoxycholic Acid co-treated with Glycocholic Acid] results in decreased expression of CYP8B1 mRNA (PMID 33819548)
- [6-hydroxy-5-((p- sulfophenyl)azo)-2-naphthalenesulfonic acid disodium salt co-treated with Glycochenodeoxycholic Acid co-treated with Deoxycholic Acid co-treated with Chenodeoxycholic Acid co-treated with Glycodeoxycholic Acid co-treated with Glycocholic Acid] results in increased expression of DCLK1 mRNA (PMID 34589561)
- [6-hydroxy-5-((p- sulfophenyl)azo)-2-naphthalenesulfonic acid disodium salt co-treated with Glycochenodeoxycholic Acid co-treated with Deoxycholic Acid co-treated with Chenodeoxycholic Acid co-treated with Glycodeoxycholic Acid co-treated with Glycocholic Acid] results in decreased expression of DCN mRNA (PMID 34589561)
- [Acetaminophen co-treated with Glycochenodeoxycholic Acid co-treated with Deoxycholic Acid co-treated with Chenodeoxycholic Acid co-treated with Glycodeoxycholic Acid co-treated with Glycocholic Acid] results in increased expression of DDIT3 mRNA (PMID 34589561)
- [Atazanavir Sulfate co-treated with Glycochenodeoxycholic Acid co-treated with Deoxycholic Acid co-treated with Chenodeoxycholic Acid co-treated with Glycodeoxycholic Acid co-treated with Glycocholic Acid] results in increased expression of DDIT3 mRNA (PMID 32152650)
- [Cyclosporine co-treated with Glycochenodeoxycholic Acid co-treated with Deoxycholic Acid co-treated with Chenodeoxycholic Acid co-treated with Glycodeoxycholic Acid co-treated with Glycocholic Acid] results in increased expression of DDIT3 mRNA (PMID 32152650)
- [nefazodone co-treated with Glycochenodeoxycholic Acid co-treated with Deoxycholic Acid co-treated with Chenodeoxycholic Acid co-treated with Glycodeoxycholic Acid co-treated with Glycocholic Acid] results in increased expression of DDIT3 mRNA (PMID 32152650)
- [Glycochenodeoxycholic Acid co-treated with Deoxycholic Acid co-treated with Chenodeoxycholic Acid co-treated with Glycodeoxycholic Acid co-treated with Glycocholic Acid] results in increased expression of DHRS9 mRNA (PMID 34589561)
- [Triclosan co-treated with Glycochenodeoxycholic Acid co-treated with Deoxycholic Acid co-treated with Chenodeoxycholic Acid co-treated with Glycodeoxycholic Acid co-treated with Glycocholic Acid] results in increased expression of DHRS9 mRNA (PMID 34589561)
- [6-hydroxy-5-((p- sulfophenyl)azo)-2-naphthalenesulfonic acid disodium salt co-treated with Glycochenodeoxycholic Acid co-treated with Deoxycholic Acid co-treated with Chenodeoxycholic Acid co-treated with Glycodeoxycholic Acid co-treated with Glycocholic Acid] results in decreased expression of DLGAP5 mRNA (PMID 34589561)
- [Cyclosporine co-treated with Glycochenodeoxycholic Acid co-treated with Deoxycholic Acid co-treated with Chenodeoxycholic Acid co-treated with Glycodeoxycholic Acid co-treated with Glycocholic Acid] results in increased expression of DNAJB1 mRNA (PMID 32152650)
- [nefazodone co-treated with Glycochenodeoxycholic Acid co-treated with Deoxycholic Acid co-treated with Chenodeoxycholic Acid co-treated with Glycodeoxycholic Acid co-treated with Glycocholic Acid] results in increased expression of DNAJB1 mRNA (PMID 32152650)
- [Cyclosporine co-treated with Glycochenodeoxycholic Acid co-treated with Deoxycholic Acid co-treated with Chenodeoxycholic Acid co-treated with Glycodeoxycholic Acid co-treated with Glycocholic Acid] results in increased expression of DNAJB11 mRNA (PMID 32152650)
- [nefazodone co-treated with Glycochenodeoxycholic Acid co-treated with Deoxycholic Acid co-treated with Chenodeoxycholic Acid co-treated with Glycodeoxycholic Acid co-treated with Glycocholic Acid] results in increased expression of DNAJB11 mRNA (PMID 32152650)
- [Cyclosporine co-treated with Glycochenodeoxycholic Acid co-treated with Deoxycholic Acid co-treated with Chenodeoxycholic Acid co-treated with Glycodeoxycholic Acid co-treated with Glycocholic Acid] results in increased expression of DNAJB6 mRNA (PMID 32152650)
- [Cyclosporine co-treated with Glycochenodeoxycholic Acid co-treated with Deoxycholic Acid co-treated with Chenodeoxycholic Acid co-treated with Glycodeoxycholic Acid co-treated with Glycocholic Acid] results in increased expression of DNAJB9 mRNA (PMID 32152650)
- [Glycochenodeoxycholic Acid co-treated with Deoxycholic Acid co-treated with Chenodeoxycholic Acid co-treated with Glycodeoxycholic Acid co-treated with Glycocholic Acid co-treated with Acetaminophen] results in increased expression of DNAJB9 mRNA (PMID 33819548)
- [Glycochenodeoxycholic Acid co-treated with Deoxycholic Acid co-treated with Chenodeoxycholic Acid co-treated with Glycodeoxycholic Acid co-treated with Glycocholic Acid co-treated with Atazanavir Sulfate] results in increased expression of DNAJB9 mRNA (PMID 33819548)
- [Glycochenodeoxycholic Acid co-treated with Deoxycholic Acid co-treated with Chenodeoxycholic Acid co-treated with Glycodeoxycholic Acid co-treated with Glycocholic Acid co-treated with Cyclosporine] results in increased expression of DNAJB9 mRNA (PMID 33819548)
- [Glycochenodeoxycholic Acid co-treated with Deoxycholic Acid co-treated with Chenodeoxycholic Acid co-treated with Glycodeoxycholic Acid co-treated with Glycocholic Acid co-treated with nefazodone] results in increased expression of DNAJB9 mRNA (PMID 33819548)
- [Glycochenodeoxycholic Acid co-treated with Deoxycholic Acid co-treated with Chenodeoxycholic Acid co-treated with Glycodeoxycholic Acid co-treated with Glycocholic Acid co-treated with Tartrazine] results in decreased expression of DNAJB9 mRNA (PMID 33819548)
- [nefazodone co-treated with Glycochenodeoxycholic Acid co-treated with Deoxycholic Acid co-treated with Chenodeoxycholic Acid co-treated with Glycodeoxycholic Acid co-treated with Glycocholic Acid] results in increased expression of DNAJB9 mRNA (PMID 32152650)
- [Cyclosporine co-treated with Glycochenodeoxycholic Acid co-treated with Deoxycholic Acid co-treated with Chenodeoxycholic Acid co-treated with Glycodeoxycholic Acid co-treated with Glycocholic Acid] results in increased expression of DNAJC1 mRNA (PMID 32152650)
- [nefazodone co-treated with Glycochenodeoxycholic Acid co-treated with Deoxycholic Acid co-treated with Chenodeoxycholic Acid co-treated with Glycodeoxycholic Acid co-treated with Glycocholic Acid] results in increased expression of DNAJC1 mRNA (PMID 32152650)
- [Atazanavir Sulfate co-treated with Glycochenodeoxycholic Acid co-treated with Deoxycholic Acid co-treated with Chenodeoxycholic Acid co-treated with Glycodeoxycholic Acid co-treated with Glycocholic Acid] results in increased expression of DNAJC10 mRNA (PMID 32152650)
- [Cyclosporine co-treated with Glycochenodeoxycholic Acid co-treated with Deoxycholic Acid co-treated with Chenodeoxycholic Acid co-treated with Glycodeoxycholic Acid co-treated with Glycocholic Acid] results in increased expression of DNAJC10 mRNA (PMID 32152650)
- [Glycochenodeoxycholic Acid co-treated with Deoxycholic Acid co-treated with Chenodeoxycholic Acid co-treated with Glycodeoxycholic Acid co-treated with Glycocholic Acid co-treated with 6-hydroxy-5-((p- sulfophenyl)azo)-2-naphthalenesulfonic acid disodium salt] results in decreased expression of DNAJC10 mRNA (PMID 33819548)
- [Glycochenodeoxycholic Acid co-treated with Deoxycholic Acid co-treated with Chenodeoxycholic Acid co-treated with Glycodeoxycholic Acid co-treated with Glycocholic Acid co-treated with Acetaminophen] results in increased expression of DNAJC10 mRNA (PMID 33819548)
- [Glycochenodeoxycholic Acid co-treated with Deoxycholic Acid co-treated with Chenodeoxycholic Acid co-treated with Glycodeoxycholic Acid co-treated with Glycocholic Acid co-treated with Tartrazine] results in increased expression of DNAJC10 mRNA (PMID 33819548)
- [Glycochenodeoxycholic Acid co-treated with Deoxycholic Acid co-treated with Chenodeoxycholic Acid co-treated with Glycodeoxycholic Acid co-treated with Glycocholic Acid co-treated with Triclosan] results in increased expression of DNAJC10 mRNA (PMID 33819548)
- [nefazodone co-treated with Glycochenodeoxycholic Acid co-treated with Deoxycholic Acid co-treated with Chenodeoxycholic Acid co-treated with Glycodeoxycholic Acid co-treated with Glycocholic Acid] results in increased expression of DNAJC10 mRNA (PMID 32152650)
- [Glycochenodeoxycholic Acid co-treated with Deoxycholic Acid co-treated with Chenodeoxycholic Acid co-treated with Glycodeoxycholic Acid co-treated with Glycocholic Acid co-treated with Atazanavir Sulfate] results in increased expression of DNAJC12 mRNA (PMID 33819548)
- [Glycochenodeoxycholic Acid co-treated with Deoxycholic Acid co-treated with Chenodeoxycholic Acid co-treated with Glycodeoxycholic Acid co-treated with Glycocholic Acid co-treated with Cyclosporine] results in increased expression of DNAJC12 mRNA (PMID 33819548)
- [Glycochenodeoxycholic Acid co-treated with Deoxycholic Acid co-treated with Chenodeoxycholic Acid co-treated with Glycodeoxycholic Acid co-treated with Glycocholic Acid co-treated with nefazodone] results in increased expression of DNAJC12 mRNA (PMID 33819548)
- [Cyclosporine co-treated with Glycochenodeoxycholic Acid co-treated with Deoxycholic Acid co-treated with Chenodeoxycholic Acid co-treated with Glycodeoxycholic Acid co-treated with Glycocholic Acid] results in increased expression of DNAJC16 mRNA (PMID 32152650)
- [Cyclosporine co-treated with Glycochenodeoxycholic Acid co-treated with Deoxycholic Acid co-treated with Chenodeoxycholic Acid co-treated with Glycodeoxycholic Acid co-treated with Glycocholic Acid] results in increased expression of DNAJC18 mRNA (PMID 32152650)
- [Glycochenodeoxycholic Acid co-treated with Deoxycholic Acid co-treated with Chenodeoxycholic Acid co-treated with Glycodeoxycholic Acid co-treated with Glycocholic Acid co-treated with 6-hydroxy-5-((p- sulfophenyl)azo)-2-naphthalenesulfonic acid disodium salt] results in decreased expression of DNAJC18 mRNA (PMID 33819548)
- [Glycochenodeoxycholic Acid co-treated with Deoxycholic Acid co-treated with Chenodeoxycholic Acid co-treated with Glycodeoxycholic Acid co-treated with Glycocholic Acid co-treated with Tartrazine] results in increased expression of DNAJC18 mRNA (PMID 33819548)
- [nefazodone co-treated with Glycochenodeoxycholic Acid co-treated with Deoxycholic Acid co-treated with Chenodeoxycholic Acid co-treated with Glycodeoxycholic Acid co-treated with Glycocholic Acid] results in increased expression of DNAJC18 mRNA (PMID 32152650)
- [Cyclosporine co-treated with Glycochenodeoxycholic Acid co-treated with Deoxycholic Acid co-treated with Chenodeoxycholic Acid co-treated with Glycodeoxycholic Acid co-treated with Glycocholic Acid] results in decreased expression of DNAJC19 mRNA (PMID 32152650)
- [nefazodone co-treated with Glycochenodeoxycholic Acid co-treated with Deoxycholic Acid co-treated with Chenodeoxycholic Acid co-treated with Glycodeoxycholic Acid co-treated with Glycocholic Acid] results in decreased expression of DNAJC19 mRNA (PMID 32152650)
- [Cyclosporine co-treated with Glycochenodeoxycholic Acid co-treated with Deoxycholic Acid co-treated with Chenodeoxycholic Acid co-treated with Glycodeoxycholic Acid co-treated with Glycocholic Acid] results in increased expression of DNAJC21 mRNA (PMID 32152650)
- [nefazodone co-treated with Glycochenodeoxycholic Acid co-treated with Deoxycholic Acid co-treated with Chenodeoxycholic Acid co-treated with Glycodeoxycholic Acid co-treated with Glycocholic Acid] results in decreased expression of DNAJC21 mRNA (PMID 32152650)
- [Cyclosporine co-treated with Glycochenodeoxycholic Acid co-treated with Deoxycholic Acid co-treated with Chenodeoxycholic Acid co-treated with Glycodeoxycholic Acid co-treated with Glycocholic Acid] results in increased expression of DNAJC3 mRNA (PMID 32152650)
- [nefazodone co-treated with Glycochenodeoxycholic Acid co-treated with Deoxycholic Acid co-treated with Chenodeoxycholic Acid co-treated with Glycodeoxycholic Acid co-treated with Glycocholic Acid] results in increased expression of DNAJC3 mRNA (PMID 32152650)
- [Cyclosporine co-treated with Glycochenodeoxycholic Acid co-treated with Deoxycholic Acid co-treated with Chenodeoxycholic Acid co-treated with Glycodeoxycholic Acid co-treated with Glycocholic Acid] results in increased expression of DNAJC6 mRNA (PMID 32152650)
- [nefazodone co-treated with Glycochenodeoxycholic Acid co-treated with Deoxycholic Acid co-treated with Chenodeoxycholic Acid co-treated with Glycodeoxycholic Acid co-treated with Glycocholic Acid] results in increased expression of DNAJC6 mRNA (PMID 32152650)
- [Cyclosporine co-treated with Glycochenodeoxycholic Acid co-treated with Deoxycholic Acid co-treated with Chenodeoxycholic Acid co-treated with Glycodeoxycholic Acid co-treated with Glycocholic Acid] results in decreased expression of DNAJC9 mRNA (PMID 32152650)
- [Glycochenodeoxycholic Acid co-treated with Deoxycholic Acid co-treated with Chenodeoxycholic Acid co-treated with Glycodeoxycholic Acid co-treated with Glycocholic Acid co-treated with 6-hydroxy-5-((p- sulfophenyl)azo)-2-naphthalenesulfonic acid disodium salt] results in increased expression of DNAJC9 mRNA (PMID 33819548)
- [Glycochenodeoxycholic Acid co-treated with Deoxycholic Acid co-treated with Chenodeoxycholic Acid co-treated with Glycodeoxycholic Acid co-treated with Glycocholic Acid co-treated with Tartrazine] results in decreased expression of DNAJC9 mRNA (PMID 33819548)
- [Tartrazine co-treated with Glycochenodeoxycholic Acid co-treated with Deoxycholic Acid co-treated with Chenodeoxycholic Acid co-treated with Glycodeoxycholic Acid co-treated with Glycocholic Acid] results in increased expression of DNER mRNA (PMID 34589561)
- [6-hydroxy-5-((p- sulfophenyl)azo)-2-naphthalenesulfonic acid disodium salt co-treated with Glycochenodeoxycholic Acid co-treated with Deoxycholic Acid co-treated with Chenodeoxycholic Acid co-treated with Glycodeoxycholic Acid co-treated with Glycocholic Acid] results in decreased expression of DPT mRNA (PMID 34589561)
- [Tartrazine co-treated with Glycochenodeoxycholic Acid co-treated with Deoxycholic Acid co-treated with Chenodeoxycholic Acid co-treated with Glycodeoxycholic Acid co-treated with Glycocholic Acid] results in increased expression of EBI3 mRNA (PMID 34589561)
- [6-hydroxy-5-((p- sulfophenyl)azo)-2-naphthalenesulfonic acid disodium salt co-treated with Glycochenodeoxycholic Acid co-treated with Deoxycholic Acid co-treated with Chenodeoxycholic Acid co-treated with Glycodeoxycholic Acid co-treated with Glycocholic Acid] results in decreased expression of EGR2 mRNA (PMID 34589561)
- [Glycochenodeoxycholic Acid co-treated with Deoxycholic Acid co-treated with Chenodeoxycholic Acid co-treated with Glycodeoxycholic Acid co-treated with Glycocholic Acid co-treated with 6-hydroxy-5-((p- sulfophenyl)azo)-2-naphthalenesulfonic acid disodium salt] results in increased expression of EIF2AK3 mRNA (PMID 33819548)
- [Glycochenodeoxycholic Acid co-treated with Deoxycholic Acid co-treated with Chenodeoxycholic Acid co-treated with Glycodeoxycholic Acid co-treated with Glycocholic Acid co-treated with Tartrazine] results in increased expression of EIF2AK3 mRNA (PMID 33819548)
- [Cyclosporine co-treated with Glycochenodeoxycholic Acid co-treated with Deoxycholic Acid co-treated with Chenodeoxycholic Acid co-treated with Glycodeoxycholic Acid co-treated with Glycocholic Acid] results in decreased expression of ENC1 mRNA (PMID 32152650)
- [nefazodone co-treated with Glycochenodeoxycholic Acid co-treated with Deoxycholic Acid co-treated with Chenodeoxycholic Acid co-treated with Glycodeoxycholic Acid co-treated with Glycocholic Acid] results in decreased expression of ENC1 mRNA (PMID 32152650)
- [Atazanavir Sulfate co-treated with Glycochenodeoxycholic Acid co-treated with Deoxycholic Acid co-treated with Chenodeoxycholic Acid co-treated with Glycodeoxycholic Acid co-treated with Glycocholic Acid] results in decreased expression of EPHX1 mRNA (PMID 32152650)
- [Cyclosporine co-treated with Glycochenodeoxycholic Acid co-treated with Deoxycholic Acid co-treated with Chenodeoxycholic Acid co-treated with Glycodeoxycholic Acid co-treated with Glycocholic Acid] results in decreased expression of EPHX1 mRNA (PMID 32152650)
- [nefazodone co-treated with Glycochenodeoxycholic Acid co-treated with Deoxycholic Acid co-treated with Chenodeoxycholic Acid co-treated with Glycodeoxycholic Acid co-treated with Glycocholic Acid] results in decreased expression of EPHX1 mRNA (PMID 32152650)
- [Triclosan co-treated with Glycochenodeoxycholic Acid co-treated with Deoxycholic Acid co-treated with Chenodeoxycholic Acid co-treated with Glycodeoxycholic Acid co-treated with Glycocholic Acid] results in increased expression of EPSTI1 mRNA (PMID 34589561)
- [Glycochenodeoxycholic Acid co-treated with Deoxycholic Acid co-treated with Chenodeoxycholic Acid co-treated with Glycodeoxycholic Acid co-treated with Glycocholic Acid] results in decreased expression of ETNPPL mRNA (PMID 34589561)
- [Triclosan co-treated with Glycochenodeoxycholic Acid co-treated with Deoxycholic Acid co-treated with Chenodeoxycholic Acid co-treated with Glycodeoxycholic Acid co-treated with Glycocholic Acid] results in decreased expression of ETNPPL mRNA (PMID 34589561)
- [Tartrazine co-treated with Glycochenodeoxycholic Acid co-treated with Deoxycholic Acid co-treated with Chenodeoxycholic Acid co-treated with Glycodeoxycholic Acid co-treated with Glycocholic Acid] results in increased expression of EVI2B mRNA (PMID 34589561)
- [Tartrazine co-treated with Glycochenodeoxycholic Acid co-treated with Deoxycholic Acid co-treated with Chenodeoxycholic Acid co-treated with Glycodeoxycholic Acid co-treated with Glycocholic Acid] results in decreased expression of F13B mRNA (PMID 34589561)
- [Tartrazine co-treated with Glycochenodeoxycholic Acid co-treated with Deoxycholic Acid co-treated with Chenodeoxycholic Acid co-treated with Glycodeoxycholic Acid co-treated with Glycocholic Acid] results in decreased expression of F9 mRNA (PMID 34589561)
- [Acetaminophen co-treated with Glycochenodeoxycholic Acid co-treated with Deoxycholic Acid co-treated with Chenodeoxycholic Acid co-treated with Glycodeoxycholic Acid co-treated with Glycocholic Acid] results in decreased expression of FABP1 mRNA (PMID 34589561)
- [Tartrazine co-treated with Glycochenodeoxycholic Acid co-treated with Deoxycholic Acid co-treated with Chenodeoxycholic Acid co-treated with Glycodeoxycholic Acid co-treated with Glycocholic Acid] results in decreased expression of FABP1 mRNA (PMID 34589561)
- [Glycochenodeoxycholic Acid co-treated with Deoxycholic Acid co-treated with Chenodeoxycholic Acid co-treated with Glycodeoxycholic Acid co-treated with Glycocholic Acid] results in increased expression of FABP4 mRNA (PMID 34589561)
- [6-hydroxy-5-((p- sulfophenyl)azo)-2-naphthalenesulfonic acid disodium salt co-treated with Glycochenodeoxycholic Acid co-treated with Deoxycholic Acid co-treated with Chenodeoxycholic Acid co-treated with Glycodeoxycholic Acid co-treated with Glycocholic Acid] results in decreased expression of FAM111B mRNA (PMID 34589561)
- [Glycochenodeoxycholic Acid co-treated with Deoxycholic Acid co-treated with Chenodeoxycholic Acid co-treated with Glycodeoxycholic Acid co-treated with Glycocholic Acid] results in increased expression of FETUB mRNA (PMID 34589561)
- [Triclosan co-treated with Glycochenodeoxycholic Acid co-treated with Deoxycholic Acid co-treated with Chenodeoxycholic Acid co-treated with Glycodeoxycholic Acid co-treated with Glycocholic Acid] results in increased expression of FETUB mRNA (PMID 34589561)
- [Acetaminophen co-treated with Glycochenodeoxycholic Acid co-treated with Deoxycholic Acid co-treated with Chenodeoxycholic Acid co-treated with Glycodeoxycholic Acid co-treated with Glycocholic Acid] results in decreased expression of FGA mRNA (PMID 34589561)
- [6-hydroxy-5-((p- sulfophenyl)azo)-2-naphthalenesulfonic acid disodium salt co-treated with Glycochenodeoxycholic Acid co-treated with Deoxycholic Acid co-treated with Chenodeoxycholic Acid co-treated with Glycodeoxycholic Acid co-treated with Glycocholic Acid] results in increased expression of FHL1 mRNA (PMID 34589561)
- [Atazanavir Sulfate co-treated with Glycochenodeoxycholic Acid co-treated with Deoxycholic Acid co-treated with Chenodeoxycholic Acid co-treated with Glycodeoxycholic Acid co-treated with Glycocholic Acid] results in decreased expression of FKBP5 mRNA (PMID 32152650)
- [Cyclosporine co-treated with Glycochenodeoxycholic Acid co-treated with Deoxycholic Acid co-treated with Chenodeoxycholic Acid co-treated with Glycodeoxycholic Acid co-treated with Glycocholic Acid] results in decreased expression of FKBP5 mRNA (PMID 32152650)
- [nefazodone co-treated with Glycochenodeoxycholic Acid co-treated with Deoxycholic Acid co-treated with Chenodeoxycholic Acid co-treated with Glycodeoxycholic Acid co-treated with Glycocholic Acid] results in decreased expression of FKBP5 mRNA (PMID 32152650)
- [Cyclosporine co-treated with Glycochenodeoxycholic Acid co-treated with Deoxycholic Acid co-treated with Chenodeoxycholic Acid co-treated with Glycodeoxycholic Acid co-treated with Glycocholic Acid] results in decreased expression of FMO1 mRNA (PMID 32152650)
- [Glycochenodeoxycholic Acid co-treated with Deoxycholic Acid co-treated with Chenodeoxycholic Acid co-treated with Glycodeoxycholic Acid co-treated with Glycocholic Acid co-treated with 6-hydroxy-5-((p- sulfophenyl)azo)-2-naphthalenesulfonic acid disodium salt] results in decreased expression of FMO1 mRNA (PMID 33819548)
